Organism: Saccharomyces cerevisiae S288C
Source: Gene Ontology annotations (SGD)

Targets (2):
- HHF1 (S000000213), histone H4: target of ubiquitin protein ligase activity, direct assay, PMID 22570702
- HHF2 (S000004975), histone H4: target of ubiquitin protein ligase activity, direct assay, PMID 22570702

Protein: HEL1
Regulator gene: S000001725, E3 ubiquitin-protein ligase HEL1
